# hsa-miR-1197

Organism: Homo sapiens
Source: miRTarBase
Content: experimentally tested microRNA to target interactions; genes are those of the organism named

Weak evidence from HITS-CLIP, PMID 19536157 (1):
- PIP5K1C (phosphatidylinositol-4-phosphate 5-kinase type 1 gamma)

Weak evidence from HITS-CLIP, PMID 23313552 (5):
ATP1B3, EPHX2, LNPEP, NUP210, UGT8

Weak evidence from HITS-CLIP, PMID 23824327 (11):
- OTUD7A (OTU deubiquitinase 7A)
- SOCS7 (suppressor of cytokine signaling 7)
- STAT5A (signal transducer and activator of transcription 5A)
- MYLK4 (myosin light chain kinase family member 4)
- ATAT1 (alpha tubulin acetyltransferase 1)
- GALNT10 (polypeptide N-acetylgalactosaminyltransferase 10)
- ATP9A (ATPase phospholipid transporting 9A)
- ZNF277 (zinc finger protein 277)
- KALRN (kalirin RhoGEF kinase)
- SLC44A1 (solute carrier family 44 member 1)
- BMPR1A (bone morphogenetic protein receptor type 1A)

Weak evidence from HITS-CLIP, PMID 28735896 (7):
- AMFR (autocrine motility factor receptor)
- CEACAM19 (CEA cell adhesion molecule 19)
- ECE1 (endothelin converting enzyme 1)
- ETV3 (ETS variant transcription factor 3)
- SLBP (stem-loop histone mRNA binding protein)
- SLIT1 (slit guidance ligand 1)
- TEX22 (testis expressed 22)

Weak evidence from PAR-CLIP, HITS-CLIP, PMID 21572407 (1):
- POP7 (POP7 ribonuclease P/MRP subunit)

Weak evidence from PAR-CLIP, PMID 20371350 (4):
PTMA, CAPRIN1, STRADB, DENND4B

Weak evidence from PAR-CLIP, PMID 21572407 (4):
FAABTP, HNRNPR, LONRF1, TRIM2

Weak evidence from PAR-CLIP, PMID 22012620 (1):
- GTF2A1 (general transcription factor IIA subunit 1)

Weak evidence from PAR-CLIP, PMID 22100165 (2):
- CSKMT (citrate synthase lysine methyltransferase)
- ZNF391 (zinc finger protein 391)

Weak evidence from PAR-CLIP, PMID 22291592 (1):
- AJAP1 (adherens junctions associated protein 1)

Weak evidence from PAR-CLIP, PMID 23446348 (6):
KLHL15 CDCA3 NONO TMEM229B SETD5 NFIB

Weak evidence from PAR-CLIP, PMID 23592263 (11):
- AHR (aryl hydrocarbon receptor)
- FEM1C (fem-1 homolog C)
- ICOSLG (inducible T cell costimulator ligand)
- APEX1 (apurinic/apyrimidinic endodeoxyribonuclease 1)
- WIZ (WIZ zinc finger)
- NOS1AP (nitric oxide synthase 1 adaptor protein)
- CITED4 (Cbp/p300 interacting transactivator with ED-rich tail 4)
- RAI1 (retinoic acid induced 1)
- GPIHBP1 (glycosylphosphatidylinositol anchored high density lipoprotein binding protein 1)
- UBTF (upstream binding transcription factor)
- AP3M2 (adaptor related protein complex 3 subunit mu 2)

Weak evidence from PAR-CLIP, PMID 24398324 (2):
BTG2, SRRT

Weak evidence from PAR-CLIP, PMID 26701625 (12):
LMNB2 NACC1 PLEKHM1 PPL RHBDD1 CDKN1A TNRC6B TNFAIP1 BZW1 PSAP LASP1 EPHA2

Weak evidence from PAR-CLIP, PMID 27292025 (6):
- ANKFY1 (ankyrin repeat and FYVE domain containing 1)
- EDC3 (enhancer of mRNA decapping 3)
- PSMA7 (proteasome 20S subunit alpha 7)
- SCYL3 (SCY1 like pseudokinase 3)
- SNAPC1 (small nuclear RNA activating complex polypeptide 1)
- ZSCAN2 (zinc finger and SCAN domain containing 2)
